beta-1,4-glucosyltransferase
KEGG ortholog K25888
Symbol: aceB
EC: 2.4.1.-

## Pathways
  Exopolysaccharide biosynthesis (map00543)

## Cross-references
  COG: COG1922
  CAZy: GT26

## References
  Griffin AM et al. Genetic analysis of the acetan biosynthetic pathway in Acetobacter xylinum: nucleotide sequence analysis of the aceB, aceC, aceD and aceE genes. DNA Seq 6:275-84 (1996) PMID:8988363
